MNXR102584: Phosphatidylglycerol phosphate phosphatase (cho)

Reaction: Phosphatidylglycerol(1-) + phosphate = Phosphatidyl glycerol phosphate + H2O
Not balanced or not checked.
Compounds:
- Phosphatidylglycerol(1-) (MNXM725994; biggM:pglyc_cho), C8H12O10P*2, charge -1, SMILES [*]C(=O)OCC(COP(=O)([O-])OCC(O)CO)OC([*])=O
- phosphate (MNXM9; chebi:43474), HO4P, charge -2, SMILES [H]OP(=O)([O-])[O-]
- Phosphatidyl glycerol phosphate (MNXM727642; biggM:pgp_cho)
- H2O (WATER; mnx:WATER), H2O, charge 0, SMILES [H]O[H]

The same reaction in each source database:
- BiGG PGPP_cho (Phosphatidylglycerol phosphate phosphatase (cho)): Phosphate + Phosphatidylglycerol(1-) = H2O H2O + Phosphatidyl glycerol phosphate
